Pathway figure: Modular Organization of Protein Interactions in Escherichia coli
Paper: The Modular Organization of Protein Interactions in Escherichia coli . José M. Peregrín-Alvarez, et al. PLoS Comput Biol. 2009 Oct;5(10):e1000523. PMC2739439, Figure 5

Caption: A: Organization of LGT-derived proteins within the combined network. Each pie chart indicates a single protein, with the coloured arcs reflecting its phylogenetic profile (see inset key). The colour at the centre of each pie chart indicates module membership. Large coloured ovals grouping proteins define gene neighbourhoods (each gene is within 2000 bp of at least one other gene). Colours of links represent type of supporting evidence (GP = genome proximity; RS = Rosetta stone; PP = phylogenetic profiles; LT = literature curation; PD = pull down). The embedded colour key indicates the breakdown of taxonomic groups used to construct the phylogenetic profiles – numbers indicate the number of genomes associated with each group. B: Organization of LGT genes with the E. coli genome. The outer circle indicates the location of LGT genes. Grey lines indicate LGT genes not identified within our network. Coloured lines extending into the center indicate LGT genes identified within our network, organized into gene neighbourhoods. Coloured circles indicate the relationship between the gene neighbourhoods and their organization within the network shown in A. C: Network organization of proteins involved in hydrogenase biosynthesis. Two proteins associated with hydrogenase 3, hycE and hycG are thought to derive through LGT and are highlighted. Also present in the combined network are proteins associated with: hydrogenase 1 (hyaABDEF); hydrogenase 2 (hybCDFO); hydrogenase 4 (hyfBDFGI); hydrogenase maturation (hypBCDEF and slyD); and NADH∶ubiquinone biosynthesis (nuoBCEFGHILMN). D: Network organization of proteins involved in enterobactin synthesis and related processes. Again proteins thought to derive through LGT and are highlighted. Also shown are components of the tryptophan biosynthetic pathway responsible for production of the chorismate precursor of enterobactin (trpABCDE); and components of two other related iron transport systems – fhuABCDE and fecABCD, which uptake iron via hydroxamate and dicitrate respectively.
